PP-Dol(-a1)GlcNAc(4-b1)GlcNAc (cpd30289) in ModelSEED biochemistry

Formed in:
- UDP-N-acetylglucosamine + PP-Dol(-a1)GlcNAc <=> UDP + H+ + PP-Dol(-a1)GlcNAc(4-b1)GlcNAc (rxn35300)
Consumed in:
- GDP-mannose + PP-Dol(-a1)GlcNAc(4-b1)GlcNAc <=> GDP + H+ + PP-Dol(-a1)GlcNAc(4-b1)GlcNAc(4-b1)Man (rxn35285)